Pathway figure: The Hippo signalling pathway
Paper: Coregulation of pathways in lung cancer patients with EGFR mutation: therapeutic opportunities. Rafael Rosell, et al. Br J Cancer. 2021 Dec 7;125(12):1602-1611. PMC8351231, F2
Automatic matches of the figure's words to Homo sapiens gene names (unchecked): MYC, AREG, AXL, CDCP1, SRC, NF2, SAV1, MST1, VGLL4, PTPN14

Caption: (Left) When Hippo signalling is off, YAP enters the nucleus, interacts with TEAD and recruits other factors to induce gene transcription. (Right) When Hippo signalling is on, YAP is phosphorylated by LATS1/2 on multiple sites, resulting in interaction with 14-3-3 and cytoplasmic retention; phosphorylation also leads to YAP poly-ubiquitination and degradation. TEAD does not bind with YAP and target gene transcription is suppressed. MST1/2 mammalian Ste20-like kinase 1/2, SAV Salvador non-catalytic scaffold protein, LATS1/2 large tumour suppressor 1/2, YAP Yes-associated protein, Mob1 Mps one binder kinase activator-like 1, TEAD TEA domain family member 1, ABL Abelson murine leukaemia viral oncogene, β-Trcp β-transducin repeat-containing protein, NF2 neurofibromin 2.
